TPM2 (SGD:S000001400)
Organism: Saccharomyces cerevisiae S288C
Type: Gene Ontology causal activity model

Annotated activities:
- TPM2 acts in actin filament bundle assembly [genetic interaction: PMID 9864365]
- TPM2 acts in mitotic actomyosin contractile ring assembly [genetic interaction: PMID 12419188]
Other statements:
- TPM2 (located in actin filament bundle) [direct assay: PMID 9864365]
- TPM2 (located in cellular bud neck contractile ring) [direct assay: PMID 9864365]